Organism: Brucella abortus biovar 1 (strain 9-941)

Sub-pathway: 5-amino-1-(5-phospho-D-ribosyl)imidazole from N(2)-formyl-N(1)-(5-phospho-D-ribosyl)glycinamide
Step 1 of 2: Phosphoribosylformylglycinamidine synthase subunit PurL, gene purL (BruAb1_0850), UniProt Q57DR8, EC 6.3.5.3
  N(2)-formyl-N(1)-(5-phospho-beta-D-ribosyl)glycinamide + L-glutamine + ATP + H2O = 2-formamido-N(1)-(5-O-phospho-beta-D-ribosyl)acetamidine + L-glutamate + ADP + phosphate + H(+) [RHEA:17129]
  Location: Cytoplasm
  Function: Part of the phosphoribosylformylglycinamidine synthase complex involved in the purines biosynthetic pathway. Catalyzes the ATP-dependent conversion of formylglycinamide ribonucleotide (FGAR) and glutamine to yield formylglycinamidine ribonucleotide (FGAM) and glutamate. The FGAM synthase complex is composed of three subunits. PurQ produces an ammonia molecule by converting glutamine to glutamate. PurL transfers the ammonia molecule to FGAR to form FGAM in an ATP-dependent manner. PurS interacts with PurQ and PurL and is thought to assist in the transfer of the ammonia molecule from PurQ to PurL.
  Evidence for the pathway: by sequence model
Step 1 of 2: Phosphoribosylformylglycinamidine synthase subunit PurQ, gene purQ (BruAb1_0853), UniProt Q57DR5, EC 6.3.5.3, 3.5.1.2
  N(2)-formyl-N(1)-(5-phospho-beta-D-ribosyl)glycinamide + L-glutamine + ATP + H2O = 2-formamido-N(1)-(5-O-phospho-beta-D-ribosyl)acetamidine + L-glutamate + ADP + phosphate + H(+) [RHEA:17129]
  L-glutamine + H2O = L-glutamate + NH4(+) [RHEA:15889]
  Location: Cytoplasm
  Evidence for the pathway: by sequence model
Step 2 of 2: Phosphoribosylformylglycinamidine cyclo-ligase, gene purM (BruAb1_0729), UniProt Q57E30, EC 6.3.3.1
  2-formamido-N(1)-(5-O-phospho-beta-D-ribosyl)acetamidine + ATP = 5-amino-1-(5-phospho-beta-D-ribosyl)imidazole + ADP + phosphate + H(+) [RHEA:23032]
  Location: Cytoplasm
  Evidence for the pathway: by sequence model

Sub-pathway: 5-amino-1-(5-phospho-D-ribosyl)imidazole-4-carboxamide from 5-amino-1-(5-phospho-D-ribosyl)imidazole-4-carboxylate
Step 1 of 2: Phosphoribosylaminoimidazole-succinocarboxamide synthase, gene purC (BruAb1_0855), UniProt Q57DR3, EC 6.3.2.6
  5-amino-1-(5-phospho-D-ribosyl)imidazole-4-carboxylate + L-aspartate + ATP = (2S)-2-[5-amino-1-(5-phospho-beta-D-ribosyl)imidazole-4-carboxamido]succinate + ADP + phosphate + 2 H(+) [RHEA:22628]
  Evidence for the pathway: by sequence model

Sub-pathway: 5-formamido-1-(5-phospho-D-ribosyl)imidazole-4-carboxamide from 5-amino-1-(5-phospho-D-ribosyl)imidazole-4-carboxamide (10-formyl THF route)
Step 1 of 1: Bifunctional purine biosynthesis protein PurH, gene purH (BruAb1_1796), UniProt Q57B71, EC 2.1.2.3, 3.5.4.10
  (6R)-10-formyltetrahydrofolate + 5-amino-1-(5-phospho-beta-D-ribosyl)imidazole-4-carboxamide = 5-formamido-1-(5-phospho-D-ribosyl)imidazole-4-carboxamide + (6S)-5,6,7,8-tetrahydrofolate [RHEA:22192]
  IMP + H2O = 5-formamido-1-(5-phospho-D-ribosyl)imidazole-4-carboxamide [RHEA:18445]
  Evidence for the pathway: by sequence model

Sub-pathway: IMP from 5-formamido-1-(5-phospho-D-ribosyl)imidazole-4-carboxamide
Step 1 of 1: Bifunctional purine biosynthesis protein PurH, gene purH (BruAb1_1796), UniProt Q57B71, EC 2.1.2.3, 3.5.4.10
  (6R)-10-formyltetrahydrofolate + 5-amino-1-(5-phospho-beta-D-ribosyl)imidazole-4-carboxamide = 5-formamido-1-(5-phospho-D-ribosyl)imidazole-4-carboxamide + (6S)-5,6,7,8-tetrahydrofolate [RHEA:22192]
  IMP + H2O = 5-formamido-1-(5-phospho-D-ribosyl)imidazole-4-carboxamide [RHEA:18445]
  Evidence for the pathway: by sequence model

Pathway: IMP biosynthesis via de novo pathway (purine metabolism) in Brucella abortus biovar 1 (strain 9-941).
